Pathway: chorismate biosynthesis
Organism: Streptococcus equi subsp. zooepidemicus (strain MGCS10565)

Class: Metabolic intermediate biosynthesis

Sub-pathway: chorismate from D-erythrose 4-phosphate and phosphoenolpyruvate
Step 3 of 7: 3-dehydroquinate dehydratase, gene aroD (Sez_0864), UniProt B4U2K6, EC 4.2.1.10
  3-dehydroquinate = 3-dehydroshikimate + H2O [RHEA:21096]
  Function: Involved in the third step of the chorismate pathway, which leads to the biosynthesis of aromatic amino acids. Catalyzes the cis-dehydration of 3-dehydroquinate (DHQ) and introduces the first double bond of the aromatic ring to yield 3-dehydroshikimate.
  Evidence for the pathway: by sequence model
Step 4 of 7: Shikimate dehydrogenase (NADP(+)), gene aroE (Sez_1495), UniProt B4U4B1, EC 1.1.1.25
  shikimate + NADP(+) = 3-dehydroshikimate + NADPH + H(+) [RHEA:17737]
  Evidence for the pathway: by sequence model
Step 5 of 7: Shikimate kinase, gene aroK (Sez_0701), UniProt B4U247, EC 2.7.1.71
  shikimate + ATP = 3-phosphoshikimate + ADP + H(+) [RHEA:13121]
  Cofactors: Mg(2+)
  Location: Cytoplasm
  Evidence for the pathway: by sequence model
Step 6 of 7: 3-phosphoshikimate 1-carboxyvinyltransferase, gene aroA (Sez_0700), UniProt B4U246, EC 2.5.1.19
  3-phosphoshikimate + phosphoenolpyruvate => 5-O-(1-carboxyvinyl)-3-phosphoshikimate + phosphate [RHEA:21256]
  Location: Cytoplasm
  Evidence for the pathway: by sequence model
Step 7 of 7: Chorismate synthase, gene aroC (Sez_0865), UniProt B4U2K7, EC 4.2.3.5
  5-O-(1-carboxyvinyl)-3-phosphoshikimate = chorismate + phosphate [RHEA:21020]
  Cofactors: FMNH2
  Function: Catalyzes the anti-1,4-elimination of the C-3 phosphate and the C-6 proR hydrogen from 5-enolpyruvylshikimate-3-phosphate (EPSP) to yield chorismate, which is the branch point compound that serves as the starting substrate for the three terminal pathways of aromatic amino acid biosynthesis. This reaction introduces a second double bond into the aromatic ring system.
  Evidence for the pathway: by sequence model
